Reaction: H2O + 2-Phosphoglycolate <-> Phosphate + Glycolate (SABIO-RK)

Escherichia coli: phosphoglycolate phosphatase (EC 3.1.3.18), gph (P32662). Source: Role of 2-phosphoglycolate phosphatase of Escherichia coli in metabolism of the 2-phosphoglycolate formed in DNA repair (PMID 13129953).
  2-Phosphoglycolate + H2O => Glycolate + Phosphate; rate law Michaelis-Menten; recombinant; pH 7, 25 °C; kcat 94 s^-1, Vmax 0.003467 mol s^-1 g^-1, kcat/Km(2-Phosphoglycolate) 4.4e+05 M^-1 s^-1, Km(2-Phosphoglycolate) 0.00021 M, concentration(2-Phosphoglycolate) 1e-05 to 0.001 M
Homo sapiens: N-acylneuraminate-9-phosphatase (EC 3.1.3.29), NANP (Q8TBE9). Source: Identification of the sequence encoding N-acetylneuraminate-9-phosphate phosphatase (PMID 16237198).
  H2O + 2-Phosphoglycolate => Phosphate + Glycolate
  values for wildtype polyHis tagged, pH 7.4, 37.0 °C: kcat/Km(2-Phosphoglycolate) 9 M^-1 s^-1
Thermoplasma acidophilum: phosphoglycolate phosphatase (EC 3.1.3.18), Ta0175 (Q9HLQ2). Source: Structure- and function-based characterization of a new phosphoglycolate phosphatase from Thermoplasma acidophilum (PMID 14555659).
  2-Phosphoglycolate + H2O => Glycolate + Phosphate; cofactor Mg2+; rate law Michaelis-Menten; recombinant; 70 °C; concentration(2-Phosphoglycolate) 0 to 0.0005 M, kcat/Km(2-Phosphoglycolate) 2.2e+05 M^-1 s^-1, Km(2-Phosphoglycolate) 3.7e-05 ± 3e-06 M, kcat 8.26 ± 1.54 s^-1, concentration(unknown compound) 0.0001875 to 0.00125 mg/ml, concentration(Mg2+) 0.005 M